An enzyme

Reaction
* an aromatic aldehyde + O2 + H2O = an aromatic carboxylate + H2O2

Reactions in KEGG
* Aromatic aldehyde + Oxygen + H2O <=> Aromatic acid + Hydrogen peroxide (R01489)
* Vanillate + NAD+ + H2O <=> 4-Hydroxy-3-methoxy-benzaldehyde + Oxygen + NADH + H+ (R05273)

Substrates
* aromatic aldehyde; O2; H2O

Products
* aromatic carboxylate; H2O2

This enzyme is aryl-aldehyde oxidase.
EC 1.2.3.9
Class: Oxidoreductases > Acting on the aldehyde or oxo group of donors > With oxygen as acceptor
Systematic name: aryl-aldehyde:oxygen oxidoreductase

Comment
* Acts on benzaldehyde, vanillin and a number of other aromatic aldehydes, but not on aliphatic aldehydes or sugars.

History
* EC 1.2.3.9 created 1986, modified 2002

References
* Crawford DL et al. Production of an aromatic aldehyde oxidase by Streptomyces viridosporus. Arch Microbiol 131:351-355 (1982)
